AICAR (cpd02851) in ModelSEED biochemistry

formula C9H13N4O8P, charge -2, mass 337.0; SMILES NC(=O)c1ncn([C@@H]2O[C@H](COP(=O)([O-])[O-])[C@@H](O)[C@H]2O)c1N; InChIKey NOTGFIUVDGNKRI-UUOKFMHZSA-L

Synonyms: 1-(5'-Phosphoribosyl)-5-amino-4-imidazolecarboxamide; 5'-P-ribosyl-5-amino-4-imidazole carboxamide; 5'-Phospho-ribosyl-5-amino-4-imidazole carboxamide; 5'-Phosphoribosyl-5-amino-4-imidazolecarboxamide; 5'-phosphoribosyl-5-amino-4-imidazole carboxamide; 5-Amino-1-(5-Phospho-D-ribosyl)imidazole-4-carboxamide; 5-Amino-1-(5-phospho-D-ribosyl)imidazole-4-carboxamide; 5-Amino-1--5-Phospho-D-ribosylimidazole-4-carboxamide

KEGG C04677; MetaCyc AICAR; ChEBI 58475; BiGG aicar

Formed in:
- PRPP + 5-Amino-4-imidazolecarboxyamide => PPi + AICAR (rxn03039, EC 2.4.2.7)
- L-Glutamine + phosphoribulosylformimino-AICAR-phosphate => L-Glutamate + D-erythro-imidazol-glycerol-phosphate + AICAR (rxn03135, EC 2.4.2.-, 4.1.3.-)
- SAICAR <=> Fumarate + AICAR (rxn03136, EC 4.3.2.2)
- H2O + phosphoribulosylformimino-AICAR-phosphate <=> AICAR + 5'-Phospho-D-1-ribulosylformimine (rxn06761, EC 3.5.1.-)
- L-Glutamine + 5-[(5-phospho-1-deoxy-D-ribulos-1-ylamino)methylideneamino]-1-(5-phospho-D-ribosyl)imidazole-4-carboxamide <=> L-Glutamate + H+ + D-erythro-imidazol-glycerol-phosphate + AICAR (rxn12993)
- Glutamine + phosphoribulosylformimino-AICAR-phosphate => H2O + L-Glutamate + imidazole acetol-phosphate + AICAR (rxn33998, EC 2.4.2.-, 4.2.1.19)
- NH3 + phosphoribulosylformimino-AICAR-phosphate => H2O + H+ + D-erythro-imidazol-glycerol-phosphate + AICAR (rxn47493)
- 5-Methyltetrahydrofolate [outside] + AICAR [inside] <=> 5-Methyltetrahydrofolate [inside] + AICAR [outside] (rxn54877)
- AICAR [inside] + Cyclic GMP-AMP [outside] <=> AICAR [outside] + Cyclic GMP-AMP [inside] (rxn54878)
- AICAR [inside] + 3',3'-cGAMP [outside] <=> AICAR [outside] + 3',3'-cGAMP [inside] (rxn54879)
- 5-Formyltetrahydrofolate [outside] + AICAR [inside] <=> 5-Formyltetrahydrofolate [inside] + AICAR [outside] (rxn54880)
Consumed in:
- 10-Formyltetrahydrofolate + AICAR <=> Tetrahydrofolate + FAICAR (rxn03137, EC 2.1.2.3)
- ATP + Formate + AICAR <=> ADP + Phosphate + FAICAR (rxn04784, EC 6.3.4.-, 6.3.4.23)
- PPi + AICAR <=> PRPP + C04051 (rxn12778, EC 2.4.2.7)
- AICAR + FORMYL-THF-GLU-N <=> FAICAR + THF-GLU-N (rxn44635, EC 2.1.2.3)
- 10-Formyldihydrofolate + AICAR <=> Dihydrofolate + FAICAR (rxn54619)